Pathway: phospholipid metabolism
Organism: Haemophilus ducreyi (strain 35000HP / ATCC 700724)

Class: Lipid metabolism

Member: Phosphate acyltransferase, gene plsX (HD_0773), UniProt Q7VN19, EC 2.3.1.274
  a fatty acyl-[ACP] + phosphate = an acyl phosphate + holo-[ACP] [RHEA:42292]
  Location: Cytoplasm
  Evidence for the pathway: by sequence model
Member: Glycerol-3-phosphate acyltransferase, gene plsY (HD_0977), UniProt Q7VMJ8, EC 2.3.1.275
  an acyl phosphate + sn-glycerol 3-phosphate = a 1-acyl-sn-glycero-3-phosphate + phosphate [RHEA:34075]
  Location: Cell inner membrane; Multi-pass membrane protein
  Function: Catalyzes the transfer of an acyl group from acyl-phosphate (acyl-PO(4)) to glycerol-3-phosphate (G3P) to form lysophosphatidic acid (LPA). This enzyme utilizes acyl-phosphate as fatty acyl donor, but not acyl-CoA or acyl-ACP.
  Evidence for the pathway: by sequence model
